EC 3.5.1.6: beta-ureidopropionase (BRENDA) (part 1 of 3)
Reaction: 3-ureidopropanoate + H2O = beta-Alanine + CO2 + NH3
Class: Hydrolases > Acting on carbon-nitrogen bonds, other than peptide bonds > In linear amides
Synonyms: NCbetaA, beta-ureidopropionate decarbamylase, beta-alanine synthase, N-carbamyl-beta-alanine decarbamylase, human liver beta-ureidopropionase, N-carbamoyl-beta-alanine amidohydrolase, betaAS, beta-UP, beta-Ala synthase, N-carbamoyl-beta-Ala amidohydrolase, SkbetaAS, BUP-1, beta-ureidopropionase, PYD3, betaUPase, 3-ureidopropionase, BUP1, betaUP, UPB1
BRENDA pathways: alanine metabolism; pyrimidine metabolism; urea cycle
KEGG pathways: Drug metabolism - other enzymes; Pantothenate and CoA biosynthesis; Pyrimidine metabolism; beta-Alanine metabolism
MetaCyc pathways: thymine degradation; uracil degradation I (reductive)

Protein in Agrobacterium tumefaciens: studied in [Martinez-Gomez 2009, Martinez-Gomez 2011]
Substrates and products in Agrobacterium tumefaciens: 2-amino-3-ureidopropionic acid + H2O -> 3-aminoalanine + CO2 + NH3 [Martinez-Gomez 2009]; 2-methyl-3-ureidopropionic acid + H2O -> alpha-methyl-beta-alanine + CO2 + NH3 [Martinez-Gomez 2009]; 2-phenyl-3-ureidopropionic acid + H2O -> 3-amino-2-phenylpropanoic acid + CO2 + NH3 [Martinez-Gomez 2009]; 2-ureidoethane phosphonic acid + H2O -> ciliatine + CO2 + NH3 [Martinez-Gomez 2009]; 2-ureidoethanesulfonic acid + H2O -> taurine + CO2 + NH3 [Martinez-Gomez 2009]; 3-methyl-3-ureidopropionic acid + H2O -> beta-homoalanine + CO2 + NH3 [Martinez-Gomez 2009]; 3-ureidopropionic acid + H2O -> beta-alanine + CO2 + NH3 [Martinez-Gomez 2009]; N-carbamoyl-beta-alanine + H2O -> beta-alanine + CO2 + NH3 [Martinez-Gomez 2009, Martinez-Gomez 2011]; N-acetyl-beta-alanine + H2O -> ? [Martinez-Gomez 2011]; N-acetyl-L-alanine + H2O -> ? [Martinez-Gomez 2011]; N-acetyl-L-methionine + H2O -> ? [Martinez-Gomez 2011]; N-carbamoyl-5-aminopentanoate + H2O -> 5-aminopentanoate + CO2 + NH3 [Martinez-Gomez 2011]; N-carbamoyl-alpha-amino-beta-alanine + H2O -> 2,3-diaminopropanoate + CO2 + NH3 [Martinez-Gomez 2011]; N-carbamoyl-alpha-methyl-beta-alanine + H2O -> 3-amino-2-methylpropanoic acid + CO2 + NH3 [Martinez-Gomez 2011]; N-carbamoyl-alpha-phenyl-beta-alanine + H2O -> 3-amino-2-phenylpropanoic acid + CO2 + NH3 [Martinez-Gomez 2011]; N-carbamoyl-beta-homoalanine + H2O -> beta-homoalanine + CO2 + NH3 [Martinez-Gomez 2011]; N-carbamoyl-ciliatine + H2O -> ciliatine + CO2 + NH3 [Martinez-Gomez 2011]; N-carbamoyl-D-ornithine + H2O -> D-ornithine + CO2 + NH3 [Martinez-Gomez 2011]; N-carbamoyl-GABA + H2O -> 4-aminobutanoic acid + CO2 + NH3 [Martinez-Gomez 2011]; N-carbamoyl-gamma-amino-beta-hydroxybutyric acid + H2O -> ? [Martinez-Gomez 2011]; N-carbamoyl-glycine + H2O -> glycine + CO2 + NH3 [Martinez-Gomez 2011]; N-carbamoyl-homoisoserine + H2O -> homoisoserine + CO2 + NH3 [Martinez-Gomez 2011]; N-carbamoyl-L-alanine + H2O -> L-alanine + CO2 + NH3 [Martinez-Gomez 2011]; N-carbamoyl-L-methionine + H2O -> L-methionine + CO2 + NH3 [Martinez-Gomez 2011]; N-carbamoyl-L-ornithine + H2O -> L-ornithine + CO2 + NH3 [Martinez-Gomez 2011]; N-carbamoyl-L-phenylalanine + H2O -> L-phenylalanine + CO2 + NH3 [Martinez-Gomez 2011]; N-carbamoyl-taurine + H2O -> taurine + CO2 + NH3 [Martinez-Gomez 2011]; N-formyl-L-methionine + H2O -> ? [Martinez-Gomez 2011]
Metals and ions in Agrobacterium tumefaciens: Co2+ [Martinez-Gomez 2009]; Mn2+ [Martinez-Gomez 2009]; Ni2+ [Martinez-Gomez 2009, Martinez-Gomez 2011]
Inhibitors (-) in Agrobacterium tumefaciens: 8-Hydroxyquinoline-5-sulfonic acid [Martinez-Gomez 2009]; Cu2+ (strong inhibition) [Martinez-Gomez 2009]; EDTA [Martinez-Gomez 2009]; Hg2+ (slight inhibition) [Martinez-Gomez 2009]; Zn2+ (slight inhibition) [Martinez-Gomez 2009]
KM in Agrobacterium tumefaciens: 0.07 mM for 2-amino-3-ureidopropionic acid [Martinez-Gomez 2009]; 2.14 mM for 3-ureidopropionic acid [Martinez-Gomez 2009]; 3.44 mM for 3-methyl-3-ureidopropionic acid [Martinez-Gomez 2009]; 6.59 mM for 2-methyl-3-ureidopropionic acid [Martinez-Gomez 2009]; 10.58 mM for 2-ureidoethanesulfonic acid [Martinez-Gomez 2009]; 20.15 mM for 2-ureidoethane phosphonic acid [Martinez-Gomez 2009]; 84.37 mM for 2-phenyl-3-ureidopropionic acid [Martinez-Gomez 2009]; 0.07 mM for N-carbamoyl-alpha-amino-beta-alanine (pH 8.0, 30°C) [Martinez-Gomez 2011]; 0.11 mM for N-carbamoyl-L-methionine (pH 8.0, 30°C) [Martinez-Gomez 2011]; 0.26 mM for N-carbamoyl-L-alanine (pH 8.0, 30°C) [Martinez-Gomez 2011]; 0.84 mM for N-acetyl-L-methionine (pH 8.0, 30°C) [Martinez-Gomez 2011]; 0.89 mM for N-carbamoyl-L-phenylalanine (pH 8.0, 30°C) [Martinez-Gomez 2011]; 1.69 mM for N-carbamoyl-5-aminopentanoate (pH 8.0, 30°C) [Martinez-Gomez 2011]; 2.14 mM for N-Carbamoyl-beta-alanine (pH 8.0, 30°C) [Martinez-Gomez 2011]; 2.96 mM for N-acetyl-L-alanine (pH 8.0, 30°C) [Martinez-Gomez 2011]; 3.44 mM for N-carbamoyl-beta-homoalanine (pH 8.0, 30°C) [Martinez-Gomez 2011]; 4.75 mM for N-Carbamoyl-glycine (pH 8.0, 30°C) [Martinez-Gomez 2011]; 5.17 mM for N-carbamoyl-GABA (pH 8.0, 30°C) [Martinez-Gomez 2011]; 6.01 mM for N-formyl-L-methionine (pH 8.0, 30°C) [Martinez-Gomez 2011]; 6.5 mM for N-carbamoyl-alpha-methyl-beta-alanine (pH 8.0, 30°C) [Martinez-Gomez 2011]; 6.55 mM for N-carbamoyl-homoisoserine (pH 8.0, 30°C) [Martinez-Gomez 2011]; 6.94 mM for N-carbamoyl-gamma-amino-beta-hydroxybutyric acid (pH 8.0, 30°C) [Martinez-Gomez 2011]; 9.09 mM for N-carbamoyl-D-ornithine (pH 8.0, 30°C) [Martinez-Gomez 2011]; 9.47 mM for N-carbamoyl-L-ornithine (pH 8.0, 30°C) [Martinez-Gomez 2011]; 10.58 mM for N-carbamoyl-taurine (pH 8.0, 30°C) [Martinez-Gomez 2011]; 20.15 mM for N-carbamoyl-ciliatine (pH 8.0, 30°C) [Martinez-Gomez 2011]; 84.38 mM for N-carbamoyl-alpha-phenyl-beta-alanine (pH 8.0, 30°C) [Martinez-Gomez 2011]; 169.2 mM for N-Acetyl-beta-alanine (pH 8.0, 30°C) [Martinez-Gomez 2011]
kcat in Agrobacterium tumefaciens: 0.13 s-1 for 2-phenyl-3-ureidopropionic acid [Martinez-Gomez 2009]; 0.15 s-1 for 2-amino-3-ureidopropionic acid [Martinez-Gomez 2009]; 0.2 s-1 for 3-methyl-3-ureidopropionic acid [Martinez-Gomez 2009]; 0.23 s-1 for 2-ureidoethane phosphonic acid [Martinez-Gomez 2009]; 5.84 s-1 for 2-ureidoethanesulfonic acid [Martinez-Gomez 2009]; 24.39 s-1 for 2-methyl-3-ureidopropionic acid [Martinez-Gomez 2009]; 25.71 s-1 for 3-ureidopropionic acid [Martinez-Gomez 2009]; 0.01 s-1 for N-carbamoyl-D-ornithine (pH 8.0, 30°C) [Martinez-Gomez 2011]; 0.08 s-1 for N-carbamoyl-L-ornithine (pH 8.0, 30°C) [Martinez-Gomez 2011]; 0.13 s-1 for N-carbamoyl-alpha-phenyl-beta-alanine (pH 8.0, 30°C) [Martinez-Gomez 2011]; 0.15 s-1 for N-acetyl-L-methionine (pH 8.0, 30°C) [Martinez-Gomez 2011]; 0.15 s-1 for N-carbamoyl-alpha-amino-beta-alanine (pH 8.0, 30°C) [Martinez-Gomez 2011]; 0.21 s-1 for N-carbamoyl-beta-homoalanine (pH 8.0, 30°C) [Martinez-Gomez 2011]; 0.23 s-1 for N-carbamoyl-ciliatine (pH 8.0, 30°C) [Martinez-Gomez 2011]; 0.89 s-1 for N-acetyl-L-alanine (pH 8.0, 30°C) [Martinez-Gomez 2011]; 1.95 s-1 for N-carbamoyl-gamma-amino-beta-hydroxybutyric acid (pH 8.0, 30°C) [Martinez-Gomez 2011]; 2.28 s-1 for N-carbamoyl-5-aminopentanoate (pH 8.0, 30°C) [Martinez-Gomez 2011]; 3.93 s-1 for N-Acetyl-beta-alanine (pH 8.0, 30°C) [Martinez-Gomez 2011]; 4.27 s-1 for N-carbamoyl-homoisoserine (pH 8.0, 30°C) [Martinez-Gomez 2011]; 5.81 s-1 for N-carbamoyl-L-phenylalanine (pH 8.0, 30°C) [Martinez-Gomez 2011]; 5.84 s-1 for N-carbamoyl-taurine (pH 8.0, 30°C) [Martinez-Gomez 2011]; 6.27 s-1 for N-carbamoyl-L-alanine (pH 8.0, 30°C) [Martinez-Gomez 2011]; 8.64 s-1 for N-carbamoyl-L-methionine (pH 8.0, 30°C) [Martinez-Gomez 2011]; 21.88 s-1 for N-Carbamoyl-glycine (pH 8.0, 30°C) [Martinez-Gomez 2011]; 23.03 s-1 for N-formyl-L-methionine (pH 8.0, 30°C) [Martinez-Gomez 2011]; 24.03 s-1 for N-carbamoyl-GABA (pH 8.0, 30°C) [Martinez-Gomez 2011]; 24.39 s-1 for N-carbamoyl-alpha-methyl-beta-alanine (pH 8.0, 30°C) [Martinez-Gomez 2011]; 25.71 s-1 for N-Carbamoyl-beta-alanine (pH 8.0, 30°C) [Martinez-Gomez 2011]
kcat/KM in Agrobacterium tumefaciens: 0.00154 mM-1 s-1 for N-carbamoyl-alpha-phenyl-beta-alanine (pH 8.0, 30°C) [Martinez-Gomez 2011]; 0.0017 mM-1 s-1 for N-carbamoyl-L-ornithine (pH 8.0, 30°C) [Martinez-Gomez 2011]; 0.00882 mM-1 s-1 for N-carbamoyl-D-ornithine (pH 8.0, 30°C) [Martinez-Gomez 2011]; 0.01 mM-1 s-1 for N-carbamoyl-ciliatine (pH 8.0, 30°C) [Martinez-Gomez 2011]; 0.02 mM-1 s-1 for N-Acetyl-beta-alanine (pH 8.0, 30°C) [Martinez-Gomez 2011]; 0.06 mM-1 s-1 for N-carbamoyl-beta-homoalanine (pH 8.0, 30°C) [Martinez-Gomez 2011]; 0.18 mM-1 s-1 for N-acetyl-L-methionine (pH 8.0, 30°C) [Martinez-Gomez 2011]; 0.28 mM-1 s-1 for N-carbamoyl-gamma-amino-beta-hydroxybutyric acid (pH 8.0, 30°C) [Martinez-Gomez 2011]; 0.3 mM-1 s-1 for N-acetyl-L-alanine (pH 8.0, 30°C) [Martinez-Gomez 2011]; 0.55 mM-1 s-1 for N-carbamoyl-taurine (pH 8.0, 30°C) [Martinez-Gomez 2011]; 0.65 mM-1 s-1 for N-carbamoyl-homoisoserine (pH 8.0, 30°C) [Martinez-Gomez 2011]; 1.35 mM-1 s-1 for N-carbamoyl-5-aminopentanoate (pH 8.0, 30°C) [Martinez-Gomez 2011]; 2.14 mM-1 s-1 for N-carbamoyl-alpha-amino-beta-alanine (pH 8.0, 30°C) [Martinez-Gomez 2011]; 3.7 mM-1 s-1 for N-carbamoyl-alpha-methyl-beta-alanine (pH 8.0, 30°C) [Martinez-Gomez 2011]; 3.83 mM-1 s-1 for N-formyl-L-methionine (pH 8.0, 30°C) [Martinez-Gomez 2011]; 4.61 mM-1 s-1 for N-Carbamoyl-glycine (pH 8.0, 30°C) [Martinez-Gomez 2011]; 4.65 mM-1 s-1 for N-carbamoyl-GABA (pH 8.0, 30°C) [Martinez-Gomez 2011]; 6.53 mM-1 s-1 for N-carbamoyl-L-phenylalanine (pH 8.0, 30°C) [Martinez-Gomez 2011]; 12.01 mM-1 s-1 for N-Carbamoyl-beta-alanine (pH 8.0, 30°C) [Martinez-Gomez 2011]; 24.12 mM-1 s-1 for N-carbamoyl-L-alanine (pH 8.0, 30°C) [Martinez-Gomez 2011]; 78.55 mM-1 s-1 for N-carbamoyl-L-methionine (pH 8.0, 30°C) [Martinez-Gomez 2011]
Variants in Agrobacterium tumefaciens: R291E (R291 is the key residue for recognition of the substrate carboxyl group) [Martinez-Gomez 2009]; R291K (R291 is the key residue for recognition of the substrate carboxyl group) [Martinez-Gomez 2009]; R291Q (R291 is the key residue for recognition of the substrate carboxyl group) [Martinez-Gomez 2009]
Subunits in Agrobacterium tumefaciens: homodimer (2 * 45000, SDS-PAGE) [Martinez-Gomez 2009]
Molecular weight in Agrobacterium tumefaciens: 45000 Da (2 * 45000, SDS-PAGE) [Martinez-Gomez 2009]; 90000 Da (gel filtration) [Martinez-Gomez 2009]
pH optimum in Agrobacterium tumefaciens: 8 [Martinez-Gomez 2009]
Temperature optimum in Agrobacterium tumefaciens: 30 °C [Martinez-Gomez 2009]
Thermal stability in Agrobacterium tumefaciens: 45 °C (after 60 min 20% activity) [Martinez-Gomez 2009]; Tm = 326.23 K, unfolding temperature of wild type holoenzyme (determination by circular dichroism) [Martinez-Gomez 2011]
Cloning in Agrobacterium tumefaciens: His-tagged version expressed in Escherichia coli [Martinez-Gomez 2011]
Purification in Agrobacterium tumefaciens: immobilized metal ion affinity chromatography, gel filtration [Martinez-Gomez 2011]
Names used in Agrobacterium tumefaciens: N-carbamoyl-beta-alanine amidohydrolase [Martinez-Gomez 2009, Martinez-Gomez 2011]

Protein in Homo sapiens: human [Matthews 1987]; studied in [Van Kuilenburg 1999, Schnackerz 2008, van Kuilenburg 2006, Thomas 2008]; UPB1 (Q9UBR1) [Vreken 1999, Maurer 2018, Kummer 2015]; gene UPB1 [Kuhara 2009]; UPB1 (Q9UBR1) (gene UPB1) [Van Kuilenburg 2012, Lam 2015, Meijer 2014, Fidlerova 2012]
Natural substrates and products in Homo sapiens: N-carbamoyl-beta-alanine + H2O -> ? [Matthews 1987, Van Kuilenburg 1999, Vreken 1999]; 3-ureidobutyrate + H2O -> 2-methyl-beta-alanine + CO2 + NH3 [Van Kuilenburg 2012, Meijer 2014]; 3-ureidopropanoate + H2O -> beta-alanine + CO2 + NH3 [Van Kuilenburg 2012, Meijer 2014, Maurer 2018]
Substrates and products in Homo sapiens: N-carbamoyl-beta-alanine + H2O => beta-alanine + CO2 + NH3 (L enantiomer specific hydrolysis) [Matthews 1987]; N-carbamoyl-beta-alanine + H2O => beta-alanine + CO2 + NH3 [Van Kuilenburg 1999]; N-carbamoyl-beta-alanine + H2O -> beta-alanine + CO2 + NH3 [Schnackerz 2008]; N-carbamoyl-beta-aminoisobutyrate + H2O -> beta-aminoisobutyrate + CO2 + NH3 [Schnackerz 2008]; 3-ureidopropanoate + H2O -> beta-alanine + CO2 + NH3 (3-ureidopropanoate i.e. N-carbamoyl-beta-alanine) [Maurer 2018, Kummer 2015]
Activators (+) in Homo sapiens: N-Carbamoyl-beta-alanine (causes association to more active higher molecular mass species) [Maurer 2018]
Inhibitors (-) in Homo sapiens: 4-ureidobutyrate [Maurer 2018]; 5-aminolevulinic acid [Maurer 2018]; beta-Alanine (causes dissociation to inactive dimers, competitive inhibition) [Maurer 2018]; beta-aminoisobutyrate [Maurer 2018]; gamma-aminobutyrate [Maurer 2018]; iodoacetamide (30 min preincubation with 50 mM iodoacetamide renders the enzyme completely inactive, probably due to covalent modification of the active-site cysteine (C233)) [Maurer 2018]; preincubation of the enzyme with 1 mM EDTA has no influence on activity [Maurer 2018]; Zn2+ (5.5% residual activity is measured after preincubation with 50 mM ZnCl2) [Maurer 2018]
Ki in Homo sapiens: 0.0135 mM for beta-Alanine (pH 6.5, 37°C) [Maurer 2018]; 0.047 mM for 5-aminolevulinic acid (pH 6.5, 37°C) [Maurer 2018]
KM in Homo sapiens: 0.019 mM for 3-ureidopropanoate (pH 7.4, 37°C) [Maurer 2018]; 0.048 mM for 3-ureidopropanoate (pH 6.5, 37°C) [Maurer 2018]
kcat in Homo sapiens: 0.31 s-1 for 3-ureidopropanoate (pH 7.4, 37°C) [Maurer 2018]; 0.47 s-1 for 3-ureidopropanoate (pH 6.5, 37°C) [Maurer 2018]
kcat/KM in Homo sapiens: 9.8 mM-1 s-1 for 3-ureidopropanoate (pH 6.5, 37°C) [Maurer 2018]; 15.4 mM-1 s-1 for 3-ureidopropanoate (pH 7.4, 37°C) [Maurer 2018]
Specific activity in Homo sapiens: 0.0167 µmol/min/mg (purified recombinant detagged mutant L13S, pH and temperature not specified in the publication) [Van Kuilenburg 2012]; 0.0558 µmol/min/mg (purified recombinant detagged mutant S264R, pH and temperature not specified in the publication) [Van Kuilenburg 2012]; 0.282 µmol/min/mg (purified recombinant detagged wild-type enzyme, pH and temperature not specified in the publication) [Van Kuilenburg 2012]
Function in Homo sapiens: screening for genetic deficiency in betaUPase, GC/MS analysis of urine metabolome. Patients 1, 2, 3 and 4 are asymptomatic and patients 5 and 6 have autism and West syndrome, respectively. In the disorders in the first and second steps of pyrimidine degradation, the clinical presentation and disease severity varies considerably, even among patients in the same family [Kuhara 2009]; malfunction (beta-ureidopropionase deficient patients show neurological abnormalities (intellectual disabilities, seizures, abnormal tonus regulation, microcephaly, and malformations on neuro-imaging) and markedly elevated levels of N-carbamyl-beta-alanine and N-carbamyl-beta-aminoisobutyric acid in urine and plasma, phenotypes of six missense and one splice-site mutants, overview) [Van Kuilenburg 2012]; metabolism (beta-ureidopropionase is the third enzyme of the pyrimidine degradation pathway) [Van Kuilenburg 2012]; the catalytically crucial cysteine C233 performs the nucleophilic attack on the substrate resulting in the covalent acyl-enzyme complex. Residue R236 is part of the active site and has a putative role in binding the carboxyl group of the substrate. Analysis of a homology model of human beta-ureidopropionase generated using the crystal structure of the enzyme from Drosophila melanogaster indicated that the point mutations p.G235R, p.R236W and p.S264R lead to amino acid exchanges in the active site and therefore affect substrate binding and catalysis [Van Kuilenburg 2012]; malfunction (beta-ureidopropionase deficiency is a rare inborn error of metabolism (IEM) affecting pyrimidine metabolism. Enzyme deficiency, due to enzyme mutation, R326Q, and Dravet syndrome, combine cause intractable and recurrent convulsions, global developmental delay and microcephaly. Excessive amount of beta-ureidopropionic acid and beta-ureidoisobutyric acid, the two disease-specific markers for beta-ureidopropionase deficiency. Differentiation between Dravet syndrome and beta-ureidopropionase deficiency is clinically challenging since both conditions share overlapping clinical features, usage of NMR or GC-MS is helpful in laboratory diagnosis) [Lam 2015]; metabolism (beta-ureidopropionase is the third enzyme of the pyrimidine degradation pathway and it catalyzes the conversion of N-carbamyl-beta-alanine and N-carbamyl-beta-aminoisobutyric acid to beta-alanine and beta-aminoisobutyric acid, respectively, and ammonia and CO2) [Meijer 2014]; malfunction (enzyme mutational analysis: association between the c.-80C>G (rs2070474) genetic enzyme variant and gastrointestinal toxicity, strong positive correlation between the carriers of the c.-80GG genotype and the development of severe (grade 3-4) mucositis. Gene UPB1 variants may contribute to the development of 5-fluorouracil-related toxicity in some fluoropyrimidine-treated patients, but with less importance that the alterations in the dihydropyrimidine dehydrogenase (EC 1.3.1.2) gene) [Fidlerova 2012]
Function in Homo sapiens: metabolism (the beta-ureidopropionase enzyme catalyzes the final step in the 5-fluorouracil catabolic pathway) [Fidlerova 2012]; metabolism (the enzyme catalyzes the third step of the reductive pyrimidine catabolic pathway responsible for breakdown of uracil-, thymine- and pyrimidine-based antimetabolites such as 5-fluorouracil) [Maurer 2018]
Localisation in Homo sapiens: cytosol [Van Kuilenburg 1999, Vreken 1999]
Source tissue in Homo sapiens: kidney [Matthews 1987, Vreken 1999, van Kuilenburg 2006]; liver [Matthews 1987, Van Kuilenburg 1999, Vreken 1999, van Kuilenburg 2006]; lung [Matthews 1987, Vreken 1999]; pancreas [Matthews 1987]; brain [Vreken 1999]; heart [Vreken 1999]; kidney (predominantly) [Meijer 2014]; liver (predominantly) [Meijer 2014]
Variants in Homo sapiens: A85E (expression of the A85E plasmid results in severely reduced BUP-1 enzyme activity, with only 2.7% activity relative to the wild-type UPB1 plasmid) [Thomas 2008]; screening for genetic deficiency in betaUPase, genotyping and phenotypes, overview [Kuhara 2009]; G235R (naturally occuring mutation and site-directed mutagenesis, inactive mutant. Mutation G235R introduces a large amino acid side chain for which there is no space available at this location. The larger structural rearrangements in the active site cavity required to prevent clashes with surrounding residues are expected to lead to enzyme inactivity and misfolding and defects in oligomerization, inability to obtain significant expression of soluble protein for this mutant) [Van Kuilenburg 2012]; L13S (naturally occuring mutation and site-directed mutagenesis, the mutation results in folding defects and oligomer assembly impairment, the mutant shows reduced activity compared to the wild-type enzyme) [Van Kuilenburg 2012]; R236W (naturally occuring mutation and site-directed mutagenesis, the mutant shows highly reduced activity compared to the wild-type enzyme) [Van Kuilenburg 2012]; R326Q (naturally occuring mutation and site-directed mutagenesis, the mutation results in folding defects and oligomer assembly impairment, inactive mutant) [Van Kuilenburg 2012]; S264R (naturally occuring mutation and site-directed mutagenesis,mutation S264R abolishes the hydrogen bond to Y314, which may be important for structural fixation of a residue stretch that is involved in shaping the entrance to the active site, the mutant shows reduced activity compared to the wild-type enzyme) [Van Kuilenburg 2012]; T359M (naturally occuring mutation and site-directed mutagenesis, the mutation results in folding defects and oligomer assembly impairment, the mutant shows highly reduced activity compared to the wild-type enzyme) [Van Kuilenburg 2012]; R326Q (naturally occuring mutation causing enzyme deficiency, phenotype) [Lam 2015]; G31G (a naturally occuring synonymous mutation c.93C>T) [Meijer 2014]; missense mutations and intronic mutations that lead to aberrant splicing, overview [Meijer 2014]; R326Q (naturally occuring mutation in exon 9 affecting pre-mRNA splicing, analysis using a minigel approach) [Meijer 2014]; C233A (inactive mutant enzyme) [Maurer 2018]; E137K (inactive mutant enzyme) [Maurer 2018]; K132L (inactive mutant enzyme, the mutant enzyme is exclusively dimeric) [Maurer 2018]; L13S (inactive mutant enzyme, the mutation is identified in beta-ureidopropionase-deficient patients) [Maurer 2018]
Variants in Homo sapiens: disruption of dimer-dimer interfaces by site-directed mutagenesis generated dimeric, inactive enzyme variants [Maurer 2018]; R130D (inactive mutant enzyme) [Maurer 2018]; R130D/S208R (inactive mutant enzyme, the mutant enzyme is exclusively dimeric) [Maurer 2018]; R130I (inactive mutant enzyme, a significant monomer proportion is detected) [Maurer 2018]; S208A (inactive mutant enzyme, a significant monomer proportion is detected) [Maurer 2018]; S208C (inactive mutant enzyme, exclusively exists as dimer) [Maurer 2018]; S208R (inactive mutant enzyme, the mutant enzyme is exclusively dimeric) [Maurer 2018]; T299C (inactive mutant enzyme, exclusively exists as dimer) [Maurer 2018]; T359M (inactive mutant enzyme) [Maurer 2018]
Subunits in Homo sapiens: homodimer [Schnackerz 2008]; tetramer (4 * 43158, sequence calculation, structure analysis by dynamic light scattering and circular dichroism spectroscopy, and modeling, overview) [Van Kuilenburg 2012]; homodimer (homodimer at pH 9, the enzyme increasingly associates to form octamers and larger oligomers with decreasing pH. Native PAGE analysis of wild-type enzyme indicates coexistence in at least five different oligomeric states, of which the smallest is most probably the dimer) [Maurer 2018]; oligomer (homodimer at pH 9, the enzyme increasingly associates to form octamers and larger oligomers with decreasing pH. Native PAGE analysis of wild-type enzyme indicates coexistence in at least five different oligomeric states, of which the smallest is most probably the dimer) [Maurer 2018]
Molecular weight in Homo sapiens: 43160 Da (amino acid sequence calculation) [Vreken 1999]; 43158 Da (4 * 43158, sequence calculation, structure analysis by dynamic light scattering and circular dichroism spectroscopy, and modeling, overview) [Van Kuilenburg 2012]
pH optimum in Homo sapiens: 7.4 [Van Kuilenburg 1999]
Crystal structure in Homo sapiens: T299C is crystallized by the hanging-drop vapor diffusion method at 20°C. The T299C mutant enzyme crystallizes in space group C2221 with one polypeptide chain per asymmetric unit. The structure is determined to 2.08 A by molecular replacement [Maurer 2018]
Cloning in Homo sapiens: cDNA encoding human beta-ureidopropionase gene, BUP-1 cloned, plasmid yc28d10.r1 sequenced and expressed in Escherichia coli BL21, eukaryotic expression vector pCR3 transfected to COS-7-cells [Vreken 1999]; mutation A85E is introduced into the wild-type UPB1 plasmid using site-directed mutagenesis. The mutated plasmid is then transfected into the RKO cell line [Thomas 2008]; gene UPB1, genotyping [Kuhara 2009]; gene UPB1, located on chromosome 22q11.2, DNA and amino acid sequence determination and analysis, sequence comparisons and genomic organization analysis, genotyping of beta-ureidopropionase deficient patients as well as the analysis of the mutations in a three-dimensional framework, PCR enzyme expression analysis, overview. Recombinant heterologous expression of wild-type and mutant enzymes in Escherichia coli strain C41(DE3)pRARE2, all mutations yield mutant beta-ureidopropionase proteins with significantly decreased activity [Van Kuilenburg 2012]; gene UPB1 [Lam 2015]; gene UPB1, located on chromosome 22q11.2, DNA and amino acid sequence determination and analysis, expression of wild-type and mutant enzymes in HEK293 cells [Meijer 2014]; gene UPB1, DNA and amino acid sequence determination and analysis, genotyping, reverse transcription and quantitative real-time PCR enzyme expression analysis, overview [Fidlerova 2012]; expression in Escherichia coli Rosetta (DE3)pLysS cells [Maurer 2018]
Purification in Homo sapiens: recombinant wild-type and mutant enzymes from Escherichia coli strain C41(DE3)pRARE2 by nickel affinity chromatography, desalting gel filtration, and cleavage of the tag by His-tagged 3C protease, followed by gel filtration and anion exchange chromatography [Van Kuilenburg 2012]
Application in Homo sapiens: medicine (analysis of putative enzyme defects in patients with neurological disfunctions) [Van Kuilenburg 1999]; medicine (mutation analysis in patients with cloned genes) [Vreken 1999]; medicine (pharmacogenetic studies in patients receiving fluoropyrimidine-based chemotherapy should include genetic variants in dihydropyrimidinase (DPYS) and beta-ureidopropionase (UPB1), in addition to DPYD, to improve the understanding of their contribution to severe toxicity from fluoropyrimidine-based chemotherapy. Potential unknown underlying causal variants linked to the associated dihydropyrimidinase and beta-ureidopropionase variants may have a clinically relevant effect on fluoropyrimidine toxicity and should be investigated) [Kummer 2015]
Names used in Homo sapiens: beta-alanine synthase [Matthews 1987, Vreken 1999, Schnackerz 2008]; human liver beta-ureidopropionase [Van Kuilenburg 1999]; BUP-1 [Thomas 2008]; betaUPase [Kuhara 2009]; BUP1 [Fidlerova 2012]; betaUP [Maurer 2018]; UPB1 [Maurer 2018, Kummer 2015]

Protein in Pseudomonas putida: IFO 12996 [Ogawa 1994a, Ogawa 1994b]; biotype B, strain ATCC 17536 [West 2001]; studied in [Schnackerz 2008]
Natural substrates and products in Pseudomonas putida: N-carbamoyl-beta-alanine + H2O -> ? [Ogawa 1994a, Ogawa 1994b]
Substrates and products in Pseudomonas putida: DL-beta-ureidobutyric acid + H2O -> ? [Ogawa 1994a]; gamma-ureido-n-butyric acid + H2O -> 4-aminobutanoate + CO2 + NH3 [Ogawa 1994a]; N-acetyl-DL-alanine + H2O -> ? [Ogawa 1994a]; N-carbamoyl-beta-alanine + H2O => beta-alanine + CO2 + NH3 (L enantiomer specific hydrolysis) [Ogawa 1994a, Ogawa 1994b]; N-carbamoyl-DL-2-aminovaleric acid + H2O -> 2-aminopentanoate + CO2 + NH3 [Ogawa 1994a]; N-carbamoyl-DL-beta-aminoisobutyrate + H2O -> DL-beta-aminoisobutyrate + CO2 + NH3 [Ogawa 1994a, Ogawa 1994b]; N-carbamoyl-L-serine + H2O -> L-serine + CO2 + NH3 [Ogawa 1994a]; N-carbamoylglycine + H2O -> glycine + CO2 + NH3 [Ogawa 1994a]; N-formyl-DL-alanine + H2O -> ? [Ogawa 1994a]; N-carbamoyl-beta-alanine + H2O -> beta-alanine + NH3 + CO2 [West 2001]; N-carbamoyl-beta-aminoisobutyric acid + H2O -> beta-aminoisobutyric acid + NH3 + CO2 [West 2001]; N-carbamoyl-beta-alanine + H2O -> beta-alanine + CO2 + NH3 [Schnackerz 2008]; N-carbamoyl-beta-aminoisobutyrate + H2O -> beta-aminoisobutyrate + CO2 + NH3 [Schnackerz 2008]
Metals and ions in Pseudomonas putida: Mg2+ [Ogawa 1994a]; Ni2+ [Ogawa 1994a]; Zn2+ [Ogawa 1994a]; Co2+ [Schnackerz 2008]
Inhibitors (-) in Pseudomonas putida: 2,2'-dipyridyl (2 mM 70% inhibition) [Ogawa 1994a]; 5,5'-dithiobis-(2-nitrobenzoic acid) [Ogawa 1994a]; 8-hydroxyquinoline (2 mM 100% inhibition) [Ogawa 1994a]; Ag+ [Ogawa 1994a]; beta-Alanine (product inhibition) [Ogawa 1994a]; Cd2+ [Ogawa 1994a]; Cu2+ [Ogawa 1994a]; ethylendiaminetetraacetate (2 mM 100% inhibition) [Ogawa 1994a]; Hg2+ [Ogawa 1994a]; N-carbamoyl-D-alanine [Ogawa 1994a]; N-carbamoyl-L-leucine [Ogawa 1994a]; N-ethylmaleimide [Ogawa 1994a]; o-phenanthroline (2 mM 93% inhibition) [Ogawa 1994a]; p-chloromercuribenzoic acid [Ogawa 1994a]; Pb2+ [Ogawa 1994a]; phenylhydrazine (49% inhibition) [Ogawa 1994a]; Semicarbazide (78% inhibition) [Ogawa 1994a]; Sn2+ [Ogawa 1994a]; sodium propionate [Ogawa 1994a]; Zn2+ [Ogawa 1994a]; chloramphenicol (1.6fold reduced activity in chloramphenicol-treated cells) [West 2001]
KM in Pseudomonas putida: 0.68 mM for N-Carbamoylglycine [Ogawa 1994a]; 1.56 mM for N-Carbamoyl-beta-alanine [Ogawa 1994a]; 2.81 mM for N-carbamoyl-beta-aminoisobutyric acid [Ogawa 1994a]; 3.74 mM for beta-ureidopropionic acid [Ogawa 1994a]; 4.52 mM for DL-beta-ureidobutyric acid [Ogawa 1994a]; 7.71 mM for N-formyl-DL-alanine [Ogawa 1994a]; 8.78 mM for N-acetyl-DL-alanine [Ogawa 1994a]; 11.6 mM for gamma-ureido-n-butyrate [Ogawa 1994a]; 42.3 mM for N-carbamoyl-DL-2-aminovaleric acid [Ogawa 1994a]; 75.1 mM for N-carbamoyl-L-serine [Ogawa 1994a]; 4 mM for N-Carbamoyl-beta-alanine [Schnackerz 2008]
Specific activity in Pseudomonas putida: 0.0009 µmol/min/mg (0.1 M Tris-HCl buffer (pH 7.5), 10 mM MgCl2, at 30°C) [West 2001]
Localisation in Pseudomonas putida: cytosol [Ogawa 1994a]
Subunits in Pseudomonas putida: dimer (2 * 45000, SDS-PAGE) [Ogawa 1994a]; dimer (2 * 45000 Da) [Schnackerz 2008]
Molecular weight in Pseudomonas putida: 45000 Da (2 * 45000, SDS-PAGE) [Ogawa 1994a]; 95000 Da (gel filtration) [Ogawa 1994a]; 45000 Da (2 * 45000 Da) [Schnackerz 2008]
pH optimum in Pseudomonas putida: 7.5-8.2 [Ogawa 1994a]
Temperature optimum in Pseudomonas putida: 60 °C [Ogawa 1994a]
pH stability in Pseudomonas putida: 6.1-10.7 [Ogawa 1994a]
Thermal stability in Pseudomonas putida: 65 °C (80% activity lost at 70°C) [Ogawa 1994a]
Names used in Pseudomonas putida: N-carbamoyl-beta-alanine amidohydrolase [West 2001]; beta-alanine synthase [Schnackerz 2008]

References:
[Matthews 1987] Matthews, M.M.; Traut, T.W. Regulation of N-carbamoyl-beta-alanine amidohydrolase, the terminal enzyme in pyrimidine catabolism, by ligand-induced change in polymerization (1987), J. Biol. Chem., 262, 7232-7237.
[Ogawa 1994a] Ogawa, J.; Shimizu, S. beta-Ureidopropionase with N-carbamoyl-alpha-L-amino acid amidohydrolase activity from an aerobic bacterium, Pseudomonas putida IFO 12996 (1994), Eur. J. Biochem., 223, 625-630.
[Ogawa 1994b] Ogawa, J.; Kaimura, T.; Yamada, H.; Shimizu, S. Evaluation of pyrimidine- and hydantoin-degrading enzyme activities in aerobic bacteria (1994), FEMS Microbiol. Lett., 122, 55-60.
[Van Kuilenburg 1999] Van Kuilenburg, A.B.P.; Van Lenthe, H.; Van Gennip, A.H. A radiochemical assay for beta-ureidopropionase using radiolabeled N-carbamyl-beta-alanine obtained via hydrolysis of [2-14C]5,6-dihydrouracil (1999), Anal. Biochem., 272, 250-253.
[Vreken 1999] Vreken, P.; van Kuilenburg, A.B.P.; Hamajima, N.; Meinsma, R.; van Lenthe, H.; Goehlich-Ratmann, G.; Assmann, B.E.; Wevers, R.A.; van Gennip, A.H. cDNA cloning, genomic structure and chromosomal localization of the human BUP-1 gene encoding beta-ureidopropionase (1999), Biochim. Biophys. Acta, 1447, 251-257.
[West 2001] West, T.P. Pyrimidine base catabolism in Pseudomonas putida biotype B (2001), Antonie van Leeuwenhoek, 80, 163-167.
[Schnackerz 2008] Schnackerz, K.D.; Dobritzsch, D. Amidohydrolases of the reductive pyrimidine catabolic pathway: Purification, characterization, structure, reaction mechanisms and enzyme deficiency (2008), Biochim. Biophys. Acta, 1784, 431-444.
[van Kuilenburg 2006] van Kuilenburg, A.B.; van Lenthe, H.; van Gennip, A.H. Activity of pyrimidine degradation enzymes in normal tissues (2006), Nucleosides Nucleotides Nucleic Acids, 25, 1211-1214.
[Thomas 2008] Thomas, H.R.; Ezzeldin, H.H.; Guarcello, V.; Mattison, L.K.; Fridley, B.L.; Diasio, R.B. Genetic regulation of beta-ureidopropionase and its possible implication in altered uracil catabolism (2008), Pharmacogenet. Genomics, 18, 25-35.
[Martinez-Gomez 2009] Martinez-Gomez, A.I.; Martinez-Rodriguez, S.; Pozo-Dengra, J.; Tessaro, D.; Servi, S.; Clemente-Jimenez, J.M.; Rodriguez-Vico, F.; Las Heras-Vazquez, F.J. Potential application of N-carbamoyl-beta-alanine amidohydrolase from Agrobacterium tumefaciens C58 for beta-amino acid production (2009), Appl. Environ. Microbiol., 75, 514-520.
[Kuhara 2009] Kuhara, T.; Ohse, M.; Inoue, Y.; Shinka, T. Five cases of beta-ureidopropionase deficiency detected by GC/MS analysis of urine metabolome (2009), J. Mass Spectrom., 44, 214-221.
[Martinez-Gomez 2011] Martinez-Gomez, A.I.; Andujar-Sanchez, M.; Clemente-Jimenez, J.M.; Neira, J.L.; Rodriguez-Vico, F.; Martinez-Rodriguez, S.; Las Heras-Vazquez, F.J. N-Carbamoyl-beta-alanine amidohydrolase from Agrobacterium tumefaciens C58: a promiscuous enzyme for the production of amino acids (2011), J. Chromatogr. B, 879, 3277-3282.
[Van Kuilenburg 2012] Van Kuilenburg, A.; Dobritzsch, D.; Meijer, J.; Krumpel, M.; Selim, L.; Rashed, M.; Assmann, B.; Meinsma, R.; Lohkamp, B.; Ito, T.; Abeling, N.; Saito, K.; Eto, K.; Smitka, M.; Engvall, M.; Zhang, C.; Xu, W.; Zoetekouw, L.; Hennekam, R. beta-Ureidopropionase deficiency: phenotype, genotype and protein structural consequences in 16 patients (2012), Biochim. Biophys. Acta, 1822, 1096-1108.
[Lam 2015] Lam, C.W.; Law, C.Y.; Leung, K.F.; Lai, C.K.; Pak-lam Chen, S.; Chan, B.; Chan, K.Y.; Yuen, Y.P.; Mak, C.M.; Yan-wo Chan, A. NMR-based urinalysis for rapid diagnosis of beta-ureidopropionase deficiency in a patient with Dravet syndrome (2015), Clin. Chim. Acta, 440, 201-204.
[Meijer 2014] Meijer, J.; Nakajima, Y.; Zhang, C.; Meinsma, R.; Ito, T.; Van Kuilenburg, A.B. Publishers note. Identification of a novel synonymous mutation in the human beta-ureidopropionase gene UPB1 affecting pre-mRNA splicing (2014), Nucleosides Nucleotides Nucleic Acids, 33, 639-645.
[Fidlerova 2012] Fidlerova, J.; Kleiblova, P.; Kormunda, S.; Novotny, J.; Kleibl, Z. Contribution of the beta-ureidopropionase (UPB1) gene alterations to the development of fluoropyrimidine-related toxicity (2012), Pharmacol. Rep., 64, 1234-1242.
[Maurer 2018] Maurer, D.; Lohkamp, B.; Krumpel, M.; Widersten, M.; Dobritzsch, D. Crystal structure and pH-dependent allosteric regulation of human beta-ureidopropionase, an enzyme involved in anticancer drug metabolism (2018), Biochem. J., 475, 2395-2416 .
[Kummer 2015] Kummer, D.; Froehlich, T.K.; Joerger, M.; Aebi, S.; Sistonen, J.; Amstutz, U.; Largiader, C.R. Dihydropyrimidinase and beta-ureidopropionase gene variation and severe fluoropyrimidine-related toxicity (2015), Pharmacogenomics, 16, 1367-1377 .